esterase EstA (estA, PA5112)

Organism: Pseudomonas aeruginosa PAO1
Location: Outer Membrane
General function: lipid metabolic process, glycolipid biosynthetic process, bacterial-type flagellum-dependent cell motility, single-species biofilm formation, bacterial-type flagellum-dependent swarming motility
Specific function: lipase activity, hydrolase activity, hydrolase activity, acting on ester bonds, carboxylic ester hydrolase activity

Gene Ontology:
Function: lipase activity; hydrolase activity; hydrolase activity, acting on ester bonds; carboxylic ester hydrolase activity
Process: lipid metabolic process; glycolipid biosynthetic process; bacterial-type flagellum-dependent cell motility; single-species biofilm formation; bacterial-type flagellum-dependent swarming motility